Proposed model on the epigenetic regulation mechanisms of histone H3K27 acetylation causing the FLHS in laying hens
Dysregulated H3K27 Acetylation Is Implicated in Fatty Liver Hemorrhagic Syndrome in Chickens. Yaling Zhu, et al. Front Genet. 2020;11:574167. PMC7831272, F7

A proposed model on the epigenetic regulation mechanisms of histone H3K27 acetylation causing the FLHS in laying hens. Mediated by histone-modifying enzyme, HELP could have an impact on histone modification of H3K27ac and chromatin structure, leading to the dysregulation of genes related to lipid and energy metabolism (PCK1, APOA1, ANGPTL4, and FABP1) and immune response (FGF7, PDGFRA, and KIT), and PPAR signaling pathway, which may cause the excessive accumulation of fat in liver tissue and induce the development of the FLHS.

Text mining of the figure suggests these Homo sapiens genes: TF, APOA1, ANGPTL4, FGF7, KIT, FABP1
Text mining of the figure suggests these Mus musculus genes: Apoa1, Angptl4, Fgf7, Kit, Fabp1
